Organism: Pseudomonas aeruginosa PAO1
Location: Cytoplasmic

Protein: conserved hypothetical protein (PA1012); also called yycJ